MNXR201185: reaction in the MetaNetX namespace

Reaction: diphosphate + NADP(+) + AMP + hexanal = hexanoate + H(+) + ATP + NADPH
Mass and charge balanced.
Compounds:
- diphosphate (MNXM11; chebi:33019), HO7P2, charge -3, SMILES [H]OP(=O)([O-])OP(=O)([O-])[O-]
- NADP(+) (MNXM5; chebi:58349), C21H25N7O17P3, charge -3, SMILES NC(=O)C1=CC=C[N+]([C@@H]2O[C@H](COP(=O)([O-])OP(=O)([O-])OC[C@H]3O[C@@H](N4C=NC5=C4N=CN=C5N)[C@H](OP(=O)([O-])[O-])[C@@H]3O)[C@@H](O)[C@H]2O)=C1
- AMP (MNXM728294; chebi:456215), C10H12N5O7P, charge -2, SMILES NC1=NC=NC2=C1N=CN2[C@@H]1O[C@H](COP(=O)([O-])[O-])[C@@H](O)[C@H]1O
- hexanal (MNXM8718; chebi:88528), C6H12O, charge 0, SMILES CCCCCC=O
- hexanoate (MNXM1653; chebi:17120), C6H11O2, charge -1, SMILES CCCCCC(=O)[O-]
- H(+) (MNXM1; mnx:PROTON), H, charge 1, SMILES [H+]
- ATP (MNXM3; chebi:30616), C10H12N5O13P3, charge -4, SMILES NC1=NC=NC2=C1N=CN2[C@@H]1O[C@H](COP(=O)([O-])OP(=O)([O-])OP(=O)([O-])[O-])[C@@H](O)[C@H]1O
- NADPH (MNXM738702; chebi:57783), C21H26N7O17P3, charge -4, SMILES NC(=O)C1=CN([C@@H]2O[C@H](COP(=O)([O-])OP(=O)([O-])OC[C@H]3O[C@@H](N4C=NC5=C4N=CN=C5N)[C@H](OP(=O)([O-])[O-])[C@@H]3O)[C@@H](O)[C@H]2O)C=CC1

The same reaction in each source database:
- Rhea 68924: hexanoate + NADPH + ATP + H(+) = hexanal + AMP + diphosphate + NADP(+)
